Pathway figure: Neddylation Regulates Macrophages and Implications for Cancer Therapy
Paper: Neddylation Regulates Macrophages and Implications for Cancer Therapy. Yanyu Jiang, et al. Front Cell Dev Biol. 2021;9:681186. PMC8215544, F4
Candidate Homo sapiens genes, from OCR of the figure and alias matching: BAX, CDT1, ORC1, WEE1
Candidate Mus musculus genes, from OCR of the figure and alias matching: Bax, Cdt1, Orc1, Wee1

Caption: Inhibition of neddylation pathway impairs proliferation and survival of macrophages. (A) Multiple anti-growth mechanisms in macrophages upon MLN4924 treatment. (B) Neddylation modification equilibrates the survival/inflammatory response and death of macrophages.
